superpathway of purine nucleotide salvage

Source: MetaCyc pathway diagram

Processes:
1. phosphate + guanosine <=> α-D-ribose-1-phosphate + guanine
   catalysed by: PpnP; PNP; guanosine phosphorylase; XapA; guanosine phosphorylase (inhibited by p-chloromercuribenzoate); DeoD
2. α-D-ribose-1-phosphate + adenine <=> phosphate + adenosine
   catalysed by: DeoD; Pnp; PpnP
3. adenosine + H2O + H+ => inosine + ammonium
   catalysed by: adenosine deaminase (inhibited by EHNA, 2'-deoxycoformycin); Add (inhibited by p-chloromercuribenzoate, coformycin); adenosine deaminase
4. inosine + phosphate <=> hypoxanthine + α-D-ribose-1-phosphate
   catalysed by: PpnP; DeoD (inhibited by formycin B, formycin A, N(6)-methylformycin A); PNP; XapA
5. PRPP + hypoxanthine <=> IMP + diphosphate
   catalysed by: hypoxanthine (guanine) phosphoribosyltransferase; hypoxanthine-guanine phosphoribosyltransferase; adenine-guanine phosphoribosyltransferase; YDR399W; Hpt (needs or is activated by Mg2+) (inhibited by IMP, GMP, Ca2+, a 6-hydroxypurine nucleotide, ppGpp, Zn2+, Ba2+); Gpt
6. H2O + NAD+ + IMP <=> H+ + XMP + NADH
   catalysed by: IMP dehydrogenase; inosine-5'-monophosphate dehydrogenase; IMPD 1 (inhibited by mizoribine 5'-monophosphate); IMPDH; IMPD 2; GuaB (needs or is activated by Rb+, ammonium, Cs+, K+) (inhibited by ribavirin-5'-monophosphate, GMP, 3-deaza-GMP)
7. gln + H2O + XMP + ATP => diphosphate + GMP + AMP + 2 H+ + glu
   catalysed by: GuaA (needs or is activated by Mg2+) (inhibited by tris, 5,5'-dithio-bis-2-nitrobenzoate, diphosphate, 6-diazo-5-oxonorleucine, acivicin, psicofuranine, N2-hydroxyguanosine 5'-monophosphate, 3-bromopyruvate, p-chloromercuribenzoate); GMP synthase
8. PRPP + guanine <=> GMP + diphosphate
   catalysed by: hypoxanthine-guanine phosphoribosyltransferase; hypoxanthine (guanine) phosphoribosyltransferase; YDR399W; Gpt (inhibited by GMP, thioguanine); adenine-guanine phosphoribosyltransferase; Hpt
9. ATP + GMP <=> GDP + ADP
   catalysed by: guanylate kinase; AT2G41880; Gmk (needs or is activated by Mg2+, K+, ammonium) (inhibited by GTP, dXMP, GDP, AMP, dGTP, IMP, guanosine)
10. GTP + asp + IMP => 2 H+ + phosphate + GDP + adenylo-succinate
   catalysed by: PurA (needs or is activated by Mg2+) (inhibited by ppGp, ppGpp, Zn2+); Ade12 (needs or is activated by Mg2+) (inhibited by AMP, Mn2+, chloride, Zn2+, hydroxylamine, GMP, GDP, ATP, ADP); AT3G57610
11. adenylo-succinate <=> AMP + fumarate
   catalysed by: Ade13; PurB; adenylosuccinate lyase
12. ATP + adenosine => ADP + AMP + H+
   catalysed by: adenosine kinase 1; adenosine kinase 2 (inhibited by adenosine); AK
13. ADP + a reduced thioredoxin => dADP + an oxidized thioredoxin + H2O
   catalysed by: RDPR-I (NrdB, NrdA); ribonucleoside-diphosphate reductase (AT3G23580, AT2G21790); ribonucleoside-diphosphate reductase (ribonucleoside-diphosphate reductase, small subunit R2, ribonucleoside-diphosphate reductase, large subunit R1, ribonucleoside-diphosphate reductase, small subunit R4)
14. dADP + ATP => dATP + ADP
   catalysed by: Ndk; nucleoside diphosphate kinase; nucleoside diphosphate kinase (NDK B, NDK A); AT4G09320
15. ATP + GDP => ADP + GTP
   catalysed by: Ndk; AT4G09320; Adk; nucleoside diphosphate kinase; nucleoside diphosphate kinase (NDK B, NDK A)
16. adenine + PRPP => AMP + diphosphate
   catalysed by: YML022W; adenine-guanine phosphoribosyltransferase; adenine phosphoribosyltransferase
17. ATP + AMP <=> 2 ADP
   catalysed by: YDR226W; AK 5; AT5G60340; Adk (needs or is activated by Mg2+) (inhibited by Bz2ATP, Ap5A)

Identifier: PWY66-409
